# Tarsal-carpal coalition syndrome
KEGG disease H00778
Category: Congenital malformation

Tarsal-carpal coalition syndrome (TCC) is a condition characterized by fusion of the carpals, tarsals, and phalanges in addition to shortened first metacarpals, brachydactyly, and humeroradial fusion. The fusion of the proximal interphalangeal joints starts at the fifth digit and proceeds to other digits. Humeroradial fusion can also be seen. It is inherited in an autosomal dominant pattern.

[Genes]
NOG (noggin)

[Pathways]
TGF-beta signaling pathway (hsa04350)

[Networks]
TGFB signaling (nt06507)

[Classification]
Human diseases in ICD-11 classification > 20 Developmental anomalies > Multiple developmental anomalies or syndromes > LD26  Syndromes with limb anomalies as a major feature
Pathway-based classification of diseases > Signal transduction > nt06507  TGFB signaling

[Cross-references]
ICD-11: LD26.3
MeSH: C536943
OMIM: 186570

[References]
Dixon ME et al. Identical mutations in NOG can cause either tarsal/carpal coalition syndrome or proximal symphalangism. Genet Med 3:349-53 (2001) doi:10.1097/00125817-200109000-00004
Potti TA et al. A comprehensive review of reported heritable noggin-associated syndromes and proposed clinical utility of one broadly inclusive diagnostic term: NOG-related-symphalangism spectrum disorder (NOG-SSD). Hum Mutat 32:877-86 (2011) doi:10.1002/humu.21515
